Relations of Homo sapiens SQLE in PhosphoSitePlus, through Pathway Commons

SQLE has its phosphorylation controlled by GSK3B [PMID 35767703].